# Pla2g2d, phospholipase A2, group IID (Rattus norvegicus)

Lipid-related gene in the LIPID MAPS Proteome Database (LMP013162). Gene ID 298579. UniProt Q5BK35.

Map Location: 5q36
Catalytic Activity: Phosphatidylcholine + H(2)O = 1- acylglycerophosphocholine + a carboxylate
Cofactor: Note=Binds 1 calcium ion per subunit. ;
Similarity: Belongs to the phospholipase A2 family
Subcellular Location: Secreted .
KEGG pathways: alpha-Linolenic acid metabolism; Arachidonic acid metabolism; Ether lipid metabolism; Fat digestion and absorption; Glycerophospholipid metabolism; Linoleic acid metabolism; Metabolic pathways; Pancreatic secretion; Ras signaling pathway; Vascular smooth muscle contraction
Reactome pathways: Acyl chain remodelling of PC; Acyl chain remodelling of PE; Acyl chain remodelling of PG; Acyl chain remodelling of PI; Acyl chain remodelling of PS; Glycerophospholipid biosynthesis; Metabolism; Metabolism of lipids and lipoproteins; Phospholipid metabolism; Synthesis of PA
GO function: calcium ion binding (IEA); phospholipase A2 activity (IEA)
GO process: lipid catabolic process (IEA); phospholipid metabolic process (IEA)
GO component: extracellular region (IEA)
Domains: Phospholipase A2; Phospholipase A2 domain; Phospholipase A2, active site